Caption: Schematic diagram of the mechanism of tunnel nanotubes as a new pathway for intercellular transmission of BVDV
Paper: BVDV NS5A Binds to CKAP2 and Activates the PI3K/AKT/mTOR Pathway to Facilitate Virus Transmission Through Tunneling Nanotubes. Jiying Yin, et al. Vet Sci. 2026 Jun;13(6). PMC13307808, F7
Pathway figure: BVDV NS5A Binds to CKAP2 and Activates the PI3K/AKT/mTOR Pathway to Facilitate Virus Transmission Through Tunneling Nanotubes
